Homoserine O-acetyltransferase (MET2, YNL277W, UniProt P08465); also called Homoserine O-trans-acetylase

Organism: Saccharomyces cerevisiae S288C
EC: 2.3.1.31
General function: Involved in O-acetyltransferase activity
Specific function: Acetyl-CoA + L-homoserine = CoA + O-acetyl-L- homoserine

Pathways
Cysteine Metabolism (PW002383); Methionine metabolism and salvage (PW002384); Sulfur metabolism (PW002483); Cysteine and methionine metabolism (ec00270); Sulfur metabolism (ec00920)

Metabolites
Coenzyme A; L-Homoserine; O-Acetyl-L-homoserine; Acetyl-CoA; Acetylhomoserine

Gene Ontology
Component: cell part; intracellular part; cytoplasm
Function: homoserine O-acetyltransferase activity; catalytic activity; O-acyltransferase activity; transferase activity; O-acetyltransferase activity; transferase activity, transferring acyl groups; transferase activity, transferring acyl groups other than amino-acyl groups; acyltransferase activity
Process: sulfur amino acid metabolic process; sulfur amino acid biosynthetic process; methionine biosynthetic process; metabolic process; cellular metabolic process; cellular amino acid and derivative metabolic process; cellular amino acid metabolic process

References
PMID 3552887, PMID 9169873, PMID 14562106